Curated chemical-gene interactions, Comparative Toxicogenomics Database
Organism: Rattus norvegicus

The compound results in decreased activity of protein:
- Cat (PMID 37572873)

The compound results in increased activity of protein:
- Sod1 (PMID 37572873)

Interactions in context:
- the compound inhibits the reaction [Dichlorvos results in decreased activity of ACHE protein] (PMID 23220589)
- the compound inhibits the reaction [Paraoxon results in decreased activity of ACHE protein] (PMID 23220589)
- the compound inhibits the reaction [tabun results in decreased activity of ACHE protein] (PMID 23220589)
- the compound inhibits the reaction [Dichlorvos results in decreased activity of PON1 protein] (PMID 29098328)

Effects on cell and tissue processes:
- the compound affects glutathione metabolic process, in Serum (PMID 38992768)
- [the compound affects glutathione metabolic process] which results in decreased abundance of Glutathione, in Serum (PMID 38992768)
- the compound inhibits the reaction [Dichlorvos results in increased lipid catabolic process], in Brain (PMID 29098328)
- the compound results in increased positive regulation of protein oxidation, in Brain (PMID 37572873)
- the compound inhibits the reaction [Dichlorvos results in increased superoxide anion generation], in Plasma (PMID 29098328)
- the compound inhibits the reaction [Dichlorvos results in decreased superoxide dismutase activity], in Plasma (PMID 29098328)
- the compound results in increased superoxide dismutase activity, in Serum (PMID 38992768)

Compound: 1-(4-hydroxyiminomethylpyridinium)-3-(carbamoylpyridinium) propane dibromide (MeSH C481758)
